Regulon: GlcC regulon
Organism: Pseudomonas aeruginosa PAO1
Source: RegPrecise 3
Regulator type: Transcription factor
Regulation mode: activator (repressor)
Size: 5 genes in 2 operons
Method: comparative genomics reconstruction; positions are relative to the first gene's start codon
Biological process: Glycolate utilization
Effector: Glycolate
Regulator family: GntR/Others
Regulator locus tag: PA5356
Regulog: GlcC - Pseudomonadaceae

Regulated operons:
Operon glcD-glcE-glcF-glcG
  Sites: CGCTGGTAGGACCAGTT at -190 (score 4.6); TACTGGTAGGACCAGTT at -103 (score 5.2)
  glcD (PA5355): Glycolate dehydrogenase (EC 1.1.99.14), subunit GlcD
  glcE (PA5354): Glycolate dehydrogenase (EC 1.1.99.14), FAD-binding subunit GlcE
  glcF (PA5353): Glycolate dehydrogenase (EC 1.1.99.14), iron-sulfur subunit GlcF
  glcG (PA5352): Hypothetical protein GlcG in glycolate utilization operon
Operon glcC
  Sites: AACTGGTCCTACCAGTA at -118 (score 6.4); AACTGGTCCTACCAGCG at -31 (score 6.2)
  glcC (PA5356): Glycolate utilization operon transcriptional activator GlcC
